dTDP-3-N,N-dimethylamino-4-oxo-2,3,6-trideoxy-L-allose <=> dTDP-L-megosamine
KEGG reaction R11047

[Equation]
dTDP-3-N,N-dimethylamino-4-oxo-2,3,6-trideoxy-L-allose <=> dTDP-L-megosamine

[Compounds]
- dTDP-L-megosamine (C11919, C18H31N3O13P2)
- dTDP-3-N,N-dimethylamino-4-oxo-2,3,6-trideoxy-L-allose (C21074, C18H29N3O13P2)

[Substrate-product pairs]
- dTDP-L-megosamine / dTDP-3-N,N-dimethylamino-4-oxo-2,3,6-trideoxy-L-allose (RC00182)

[Pathways]
- Polyketide sugar unit biosynthesis (map00523)
- Metabolic pathways (map01100)
- Biosynthesis of secondary metabolites (map01110)
- Biosynthesis of nucleotide sugars (map01250)

[Modules]
- dTDP-L-megosamine biosynthesis (M00800)

[Orthologs]
- dTDP-4-keto-6-deoxyhexose 4-ketoreductase (megDV, K13322)
